Cdc20: innate immunity interactions
Curated in InnateDB. Organism: Mus musculus.

- Rela interacts with Cdc20 (physical association). chromatin immunoprecipitation assay, B cell, bone marrow, PMID 25362179
- Relb interacts with Cdc20 (physical association). chromatin immunoprecipitation assay, B cell, bone marrow, PMID 25362179